Arginine and Proline Metabolism in an organism that the file does not name
Subsystem of OptFlux repository model iAK692, a genome-scale metabolic model of an organism that the file does not name. It holds 28 reactions and 23 genes.

1. SP0116, EC 6.3.5.5
   2 ATP + L-glutamine + HCO3- + H2O → L-glutamate + 2 ADP + phosphate + carbamoyl-phosphate + 4 H+  (cytosol)
   Genes: SPLC1_S206640 and SPLC1_S500230

2. SP0104, EC 2.7.2.11
   L-glutamate + ATP → L-glutamate-5-phosphate + ADP  (cytosol)
   Genes: SPLC1_S231060

3. SP0105, EC 1.2.1.41
   L-glutamate-5-phosphate + NADPH + H+ → L-glutamate-gamma-semialdehyde + phosphate + NADP+  (cytosol)
   Genes: SPLC1_S360660 or SPLC1_S410040

4. SP0106
   L-glutamate-gamma-semialdehyde → H2O + pyrroline 5-carboxylate + H+  (cytosol)

5. SP0107, EC 1.5.1.2
   pyrroline 5-carboxylate + NADPH + 2 H+ → L-proline + NADP+  (cytosol)
   Genes: SPLC1_S207540

6. SP0110, EC 1.5.99.8
   L-proline + FAD → pyrroline 5-carboxylate + FADH2 + H+  (cytosol)
   Genes: SPLC1_S530110 and SPLC1_S530100

7. SP0108, EC 1.5.1.2
   pyrroline 5-carboxylate + NADH + H+ → L-proline + NAD+  (cytosol)
   Genes: SPLC1_S207540

8. SP0109, EC 1.5.1.12
   pyrroline 5-carboxylate + NAD+ + 2 H2O → L-glutamate + NADH  (cytosol)
   Genes: SPLC1_S530110 and SPLC1_S530100

9. SP0111, EC 2.3.1.1
   L-glutamate + acetyl-CoA → N-acetyl-L-glutamate + coenzyme A + H+  (cytosol)
   Genes: SPLC1_S202710

10. SP0112, EC 2.7.2.8
   N-acetyl-L-glutamate + ATP → N-acetylglutamyl-phosphate + ADP  (cytosol)
   Genes: SPLC1_S510450

11. SP0113, EC 1.2.1.38
   N-acetylglutamyl-phosphate + NADPH + H+ → N-acetyl-L-glutamate-5-semialdehyde + NADP+ + phosphate  (cytosol)
   Genes: SPLC1_S020220

12. SP0114, EC 2.6.1.11
   L-glutamate + N-acetyl-L-glutamate-5-semialdehyde → N-acetyl-L-ornithine + alpha-ketoglutarate  (cytosol)
   Genes: SPLC1_S032410

13. SP0122, EC 2.6.1.29
   putrescine + alpha-ketoglutarate → L-glutamate + 4-aminobutanal  (cytosol)
   Genes: unknown gene

14. SP0125, EC 1.2.1.19
   4-aminobutanal + NAD+ + H2O → 4-aminobutanoate + NADH + 2 H+  (cytosol)
   Genes: SPLC1_S510920

15. SP0126, EC 2.6.1.19
   alpha-ketoglutarate + 4-aminobutanoate → L-glutamate + succinate-semialdehyde  (cytosol)
   Genes: unknown gene

16. SP0129, EC 1.2.1.16
   succinate-semialdehyde + NADP+ + H2O → NADPH + succinate + 2 H+  (cytosol)
   Genes: SPLC1_S360470

17. SP0130, EC 1.2.1.24
   succinate-semialdehyde + NAD+ + H2O → NADH + succinate + 2 H+  (cytosol)
   Genes: SPLC1_S360470

18. SP0117, EC 2.1.3.3
   L-ornithine + carbamoyl-phosphate → citrulline + phosphate + H+  (cytosol)
   Genes: SPLC1_S010070

19. SP0118, EC 6.3.4.5
   L-aspartate + citrulline + ATP → L-arginino-succinate + diphosphate + AMP + H+  (cytosol)
   Genes: SPLC1_S540390

20. SP0119, EC 4.3.2.1
   L-arginino-succinate → L-arginine + fumarate  (cytosol)
   Genes: SPLC1_S531320

21. SP0120, EC 4.1.1.19
   L-arginine + H+ → CO2 + agmatine  (cytosol)
   Genes: SPLC1_S208410

22. SP0121, EC 3.5.3.11
   H2O + agmatine → urea + putrescine  (cytosol)
   Genes: SPLC1_S520370

23. SP0123, EC 2.5.1.16
   putrescine + S-adenosyl-L-methioninamine → spermidine + 5'-methylthioadenosine + H+  (cytosol)
   Genes: SPLC1_S231040

24. SP0128, EC 6.3.1.8
   spermidine + reduced-glutathione + ATP → glutathionylspermidine + ADP + phosphate + H+  (cytosol)
   Genes: SPLC1_S202510

25. SP0127, EC 3.5.1.78
   glutathionylspermidine + H2O → spermidine + reduced-glutathione  (cytosol)
   Genes: SPLC1_S202510

26. SP0609, EC 2.5.1.22
   spermidine + S-adenosyl-L-methioninamine → spermine + 5'-methylthioadenosine + H+  (cytosol)
   Genes: SPLC1_S041600

27. SP0546, EC 3.5.3.1
   H2O + L-arginine → urea + L-ornithine  (cytosol)
   Genes: SPLC1_S520370

28. SP0124, EC 4.1.1.50
   S-adenosyl-L-methionine + H+ → CO2 + S-adenosyl-L-methioninamine  (cytosol)
   Genes: SPLC1_S501150